EC 2.7.7.8: polyribonucleotide nucleotidyltransferase (BRENDA) (part 5 of 7)
Reaction: RNAn+1 + phosphate = RNAn + a nucleoside diphosphate

Protein in Achromobacter sp.: KR. 170-4 [Littauer 1982]
Substrates and products in Achromobacter sp.: poly(A) + ADP <=> poly(A)+1 + phosphate [Littauer 1982]; poly(C) + CDP <=> poly(C)+1 + phosphate [Littauer 1982]; poly(G) + GDP <=> poly(G)+1 + phosphate [Littauer 1982]; poly(I) + IDP <=> poly(I)+1 + phosphate [Littauer 1982]; ribonucleoside 5'-diphosphate + phosphate -> ribonucleoside 5'-diphosphate + phosphate (product: exchange reaction) [Littauer 1982]; RNAn + a nucleoside diphosphate <=> RNAn+1 + phosphate (specificity overview) [Littauer 1982]; RNAn + a nucleoside diphosphate <=> RNAn+1 + phosphate (polymerization of IDP) [Littauer 1982]; RNAn + a nucleoside diphosphate <=> RNAn+1 + phosphate (polymerization of CDP) [Littauer 1982]; RNAn + a nucleoside diphosphate <=> RNAn+1 + phosphate (polymerization of GDP) [Littauer 1982]; RNAn + a nucleoside diphosphate <=> RNAn+1 + phosphate (polymerization of ADP) [Littauer 1982]; RNAn + a nucleoside diphosphate <=> RNAn+1 + phosphate (de novo synthesis of polynucleotides, each of the 4 common ribonucleoside diphosphates can serve separately as a substrate for the polymerization reaction, leading to the formation of homopolymers, polymerization of a mixture of nucleoside diphosphates containing different bases results in the formation of a random copolymer, the enzyme does not require a template and cannot copy one, elongation of a primer oligonucleotide with at least 2 nucleoside residues and a free 3'-terminal hydroxyl group, in the reverse reaction breakdown of polyribonucleotides by phosphorolytic cleavage of the internucleotide bonds) [Littauer 1982]; RNAn+1 + phosphate <=> RNAn + a nucleoside diphosphate [Littauer 1982]
Metals and ions in Achromobacter sp.: Cd2+ (can partially replace Mg2+ in activation) [Littauer 1982]; Co2+ (can partially replace Mg2+ in activation) [Littauer 1982]; Cu2+ (can partially replace Mg2+ in activation) [Littauer 1982]; Mg2+ (required for activity) [Littauer 1982]; Mn2+ (can partially replace Mg2+ in activation) [Littauer 1982]; Mn2+ (stimulates polymerization more efficiently than Mg2+) [Littauer 1982]; Ni2+ (can partially replace Mg2+ in activation) [Littauer 1982]; Zn2+ (can partially replace Mg2+ in activation) [Littauer 1982]
Inhibitors (-) in Achromobacter sp.: 5-Fluorouridine diphosphate [Littauer 1982]; 6-azauridine [Littauer 1982]; Acridine orange [Littauer 1982]; phosphonic acid analog of ADP [Littauer 1982]
Thermal stability in Achromobacter sp.: stabilized against heat inactivation by the presence of NDP's but not by NMP's, NTP's, DNA or substrate oligonucleotides with free 3'-OH termini [Littauer 1982]
Stability in Achromobacter sp.: sensitive to proteolytic digestion [Littauer 1982]

Protein in Enterococcus faecalis / Streptococcus pyogenes: studied in [Littauer 1982]
Substrates and products in Enterococcus faecalis / Streptococcus pyogenes: poly(A) + ADP <=> poly(A)+1 + phosphate [Littauer 1982]; poly(C) + CDP <=> poly(C)+1 + phosphate [Littauer 1982]; poly(G) + GDP <=> poly(G)+1 + phosphate [Littauer 1982]; poly(I) + IDP <=> poly(I)+1 + phosphate [Littauer 1982]; ribonucleoside 5'-diphosphate + phosphate -> ribonucleoside 5'-diphosphate + phosphate (product: exchange reaction) [Littauer 1982]; RNAn + a nucleoside diphosphate <=> RNAn+1 + phosphate (specificity overview) [Littauer 1982]; RNAn + a nucleoside diphosphate <=> RNAn+1 + phosphate (polymerization of IDP) [Littauer 1982]; RNAn + a nucleoside diphosphate <=> RNAn+1 + phosphate (polymerization of CDP) [Littauer 1982]; RNAn + a nucleoside diphosphate <=> RNAn+1 + phosphate (polymerization of GDP) [Littauer 1982]; RNAn + a nucleoside diphosphate <=> RNAn+1 + phosphate (polymerization of ADP) [Littauer 1982]; RNAn + a nucleoside diphosphate <=> RNAn+1 + phosphate (de novo synthesis of polynucleotides, each of the 4 common ribonucleoside diphosphates can serve separately as a substrate for the polymerization reaction, leading to the formation of homopolymers, polymerization of a mixture of nucleoside diphosphates containing different bases results in the formation of a random copolymer, the enzyme does not require a template and cannot copy one, elongation of a primer oligonucleotide with at least 2 nucleoside residues and a free 3'-terminal hydroxyl group, in the reverse reaction breakdown of polyribonucleotides by phosphorolytic cleavage of the internucleotide bonds) [Littauer 1982]; RNAn+1 + phosphate <=> RNAn + a nucleoside diphosphate [Littauer 1982]
Metals and ions in Enterococcus faecalis / Streptococcus pyogenes: Cd2+ (can partially replace Mg2+ in activation) [Littauer 1982]; Co2+ (can partially replace Mg2+ in activation) [Littauer 1982]; Cu2+ (can partially replace Mg2+ in activation) [Littauer 1982]; Mg2+ (required for activity) [Littauer 1982]; Mn2+ (can partially replace Mg2+ in activation) [Littauer 1982]; Ni2+ (can partially replace Mg2+ in activation) [Littauer 1982]; Zn2+ (can partially replace Mg2+ in activation) [Littauer 1982]
Inhibitors (-) in Enterococcus faecalis / Streptococcus pyogenes: 5-Fluorouridine diphosphate [Littauer 1982]; 6-azauridine [Littauer 1982]; Acridine orange [Littauer 1982]; phosphonic acid analog of ADP [Littauer 1982]
Localisation in Enterococcus faecalis / Streptococcus pyogenes: cell membrane [Littauer 1982]
Thermal stability in Enterococcus faecalis / Streptococcus pyogenes: stabilized against heat inactivation by the presence of NDP's but not by NMP's, NTP's, DNA or substrate oligonucleotides with free 3'-OH termini [Littauer 1982]
Stability in Enterococcus faecalis / Streptococcus pyogenes: sensitive to proteolytic digestion [Littauer 1982]

Protein in Spinacia oleracea: studied in [Godefroy-Colburn 1972, Baginsky 2001, Yehudai-Resheff 2001]; So100RNP (Q41370) [Yehudai-Resheff 2003]
Reaction and mechanism in Spinacia oleracea: RNAn+1 + phosphate = RNAn + a nucleoside diphosphate (mechanism of elongation, overview) [Godefroy-Colburn 1972]; RNAn+1 + phosphate = RNAn + a nucleoside diphosphate (analysis of the different PNPase domains for polymerization, degradation, and RNA binding properties) [Yehudai-Resheff 2003]
Natural substrates and products in Spinacia oleracea: RNAn + a nucleoside diphosphate <=> RNAn+1 + phosphate [Godefroy-Colburn 1972]; RNAn + a nucleoside diphosphate <=> RNAn+1 + phosphate (chloroplast PNPase is most probably responsible for polyadenylation of RNA) [Yehudai-Resheff 2001]
Substrates and products in Spinacia oleracea: RNAn + a nucleoside diphosphate <=> RNAn+1 + phosphate (specificity overview) [Godefroy-Colburn 1972]; RNAn+1 + phosphate <=> RNAn + a nucleoside diphosphate [Godefroy-Colburn 1972]; poly(G) + GDP -> poly(G)+1 + phosphate (GDP second best substrate) [Baginsky 2001]; poly(A) + ADP <=> poly(A)+1 + phosphate (chloroplast PNPase has both exonuclease and poly(A) polymerase activity, phosphate enhances RNA degradation activity, ADP inhibits degradation and enhances poly(A) polymerization, ADP best substrate) [Yehudai-Resheff 2001]; poly(G) + GDP <=> poly(G)+1 + phosphate [Yehudai-Resheff 2001]; RNA + ATP <=> RNA+1 + diphosphate (polymerization in the absence of phosphate) [Yehudai-Resheff 2001]; RNA + CTP <=> RNA+1 + diphosphate (polymerization in the absence of phosphate) [Yehudai-Resheff 2001]; RNA + GTP <=> RNA+1 + diphosphate (polymerization in the absence of phosphate) [Yehudai-Resheff 2001]; RNA + UTP <=> RNA+1 + diphosphate (polymerization in the absence of phosphate) [Yehudai-Resheff 2001]; RNAn + a nucleoside diphosphate <=> RNAn+1 + phosphate [Yehudai-Resheff 2003]
Activators (+) in Spinacia oleracea: phosphate (maximal activation of recombinant PNPase RNA-derading activity at 20 mM) [Baginsky 2001]; phosphate (degradation activity of chloroplast PNPase is dramatically enhanced, polymerization activity in the absence of phosphate) [Yehudai-Resheff 2001]
Inhibitors (-) in Spinacia oleracea: phosphate (inhibition of chloroplast PNPase polymerization activity) [Yehudai-Resheff 2001]; Poly(G) (inhibition of exoribonuclease activity due to its formation of a strong tertiary structure) [Yehudai-Resheff 2001]
Localisation in Spinacia oleracea: chloroplast [Godefroy-Colburn 1972, Baginsky 2001, Yehudai-Resheff 2001, Yehudai-Resheff 2003]
Source tissue in Spinacia oleracea: leaf [Godefroy-Colburn 1972]
Molecular weight in Spinacia oleracea: 580000-600000 Da (native and recombinant PNPase form a homo-multimer complex, gel filtration) [Baginsky 2001]
pH optimum in Spinacia oleracea: 8-9.5 [Godefroy-Colburn 1972]
Cloning in Spinacia oleracea: expression in Escherichia coli [Baginsky 2001]; expression of PNPase lacking the chloroplast transit peptide and several deletion proteins in Escherichia coli [Yehudai-Resheff 2003]
Purification in Spinacia oleracea: recombinant PNPase, nitrilotriacetic acid agarose, Mono Q [Yehudai-Resheff 2003]

Protein in Bacillus amyloliquefaciens: BaM-2 [Littauer 1982]; studied in [Erickson 1977]
Substrates and products in Bacillus amyloliquefaciens: poly(A) + ADP <=> poly(A)+1 + phosphate [Littauer 1982, Erickson 1977]; poly(G) + GDP <=> poly(G)+1 + phosphate [Littauer 1982, Erickson 1977]; ribonucleoside 5'-diphosphate + phosphate -> ribonucleoside 5'-diphosphate + phosphate (product: exchange reaction) [Littauer 1982, Erickson 1977]; RNAn + a nucleoside diphosphate -> RNAn+1 + phosphate (polymerization of GDP) [Littauer 1982, Erickson 1977]; RNAn + a nucleoside diphosphate -> RNAn+1 + phosphate (polymerization of ADP) [Littauer 1982, Erickson 1977]; RNAn + a nucleoside diphosphate -> RNAn+1 + phosphate (primer-independent activity) [Erickson 1977]
Metals and ions in Bacillus amyloliquefaciens: Mg2+ (required for activity) [Littauer 1982, Erickson 1977]; Mn2+ (can partially replace Mg2+ in activation) [Littauer 1982, Erickson 1977]; Mg2+ (maximal activation of ADP and GDP polymerization at 10 and 5 mM, respectively, inhibition at higher concentrations) [Erickson 1977]
Inhibitors (-) in Bacillus amyloliquefaciens: heparin [Littauer 1982]; rifamycin SV [Littauer 1982]; synthetic polynucleotide [Littauer 1982]; Mg2+ (stimulates ADP polymerization maximally at 10 mM, GDP polymerization maximally at 5 mM, inhibition above) [Erickson 1977]; relatively insensitive to N-ethylmaleimide and high concentrations of KCl [Erickson 1977]; phosphate (complete inhibition of polymerization at low concentrations) [Erickson 1977]; Poly(A) (inhibition of poly(A) synthesis) [Erickson 1977]; Poly(G) (inhibition of poly(A) synthesis) [Erickson 1977]; rifamycin SV (partial inhibition of polymerization) [Erickson 1977]
pH optimum in Bacillus amyloliquefaciens: 5 (polymerization of ADP) [Erickson 1977]; 7-9 (polymerization of GDP) [Erickson 1977]
pH range in Bacillus amyloliquefaciens: 5-9.5 (almost no activity below) [Erickson 1977]
Purification in Bacillus amyloliquefaciens: phase partition, ammonium sulfate, agarose gel filtration, DEAE-Sephadex [Erickson 1977]

Protein in Salinivibrio costicola: studied in [Harry 1985]
Substrates and products in Salinivibrio costicola: poly(C) + CDP <=> poly(C)+1 + phosphate (product: low poly(C) phosphorolysis activity) [Harry 1985]; poly(U)+ UDP <=> poly(U)+1 + phosphate (product: lower activity than with poly(A)) [Harry 1985]; RNAn + a nucleoside diphosphate -> RNAn+1 + phosphate [Harry 1985]
Metals and ions in Salinivibrio costicola: Mg2+ (divalent cation required, maximal activation at approx. 2 mM, Mg2+ is more effective than Mn2+ for polymerization, Mn2+ better activator in phosphorolytic reaction) [Harry 1985]; Mn2+ (divalent cation required, Mg2+ more effective than Mn2+ for polymerization, Mn2+ better activator in phosphorolytic reaction) [Harry 1985]; Na+ (NaCl stimulates polymerization maximally at250 mM, inhibition above) [Harry 1985]
Activators (+) in Salinivibrio costicola: KCl (salt is absolutely required for activity, maximal activity between 250 mM, inhibition above 1M) [Harry 1985]; NaCl (salt is absolutely required for activity, maximal activity at 250 mM, inhibition above 1 M) [Harry 1985]; poly-L-lysine (0.25 mg/ml, 78fold activation in the presence of 10 mM NaCl, 5fold activation in the presence of 250 mM NaCl) [Harry 1985]
Inhibitors (-) in Salinivibrio costicola: Acridine orange (inhibition of polymerization) [Harry 1985]; NaCl (stimulates polymerization maximally at 250 mM, inhibition above) [Harry 1985]
Specific activity in Salinivibrio costicola: 99.01 µmol/min/mg [Harry 1985]
Subunits in Salinivibrio costicola: trimer (3 * 72000, SDS-PAGE in presence of 2-mercaptoethanol) [Harry 1985]
Molecular weight in Salinivibrio costicola: 72000 Da (3 * 72000, SDS-PAGE in presence of 2-mercaptoethanol) [Harry 1985]; 220000 Da (native PAGE) [Harry 1985]
pH optimum in Salinivibrio costicola: 8-9 (phosphorolysis) [Harry 1985]; 9.5 (or above, polymerization) [Harry 1985]
Temperature optimum in Salinivibrio costicola: 37 °C (assay at) [Harry 1985]
Storage in Salinivibrio costicola: -20°C, 100 mM NaCl, 0.1 mM EDTA, 0.1 mM dithiothreitol, 0.01 mM PMSF, 30% glycerol, 50 mM Tris-HCl, pH 8, at least 8 months, no loss of activity [Harry 1985]
Purification in Salinivibrio costicola: phosphocellulose, DEAE-Sephadex, Blue-Sepharose, Sephacryl s-300 [Harry 1985]

Protein in Nostoc sp.: MAC [Waters 1989]; pnp (Q8YP11) [Zhang 2014]
Substrates and products in Nostoc sp.: poly(A) + ADP <=> poly(A)+1 + phosphate [Waters 1989]; poly(U)+ UDP <=> poly(U)+1 + phosphate [Waters 1989]; RNAn + a nucleoside diphosphate -> RNAn+1 + phosphate (primer-independent activity) [Waters 1989]; RNAn + a nucleoside diphosphate -> RNAn+1 + phosphate (polymerization of UDP) [Waters 1989]; RNAn + a nucleoside diphosphate -> RNAn+1 + phosphate (polymerization of ADP) [Waters 1989]; RNAn + a nucleoside diphosphate -> RNAn+1 + phosphate (purified enzyme is less dependent on a primer than the enzyme in crude extracts) [Waters 1989]
Metals and ions in Nostoc sp.: Mg2+ (required for activity) [Waters 1989]; Mn2+ (7-9% of activity with Mg2+) [Waters 1989]
Specific activity in Nostoc sp.: 2 µmol/min/mg (at pH 10.5) [Waters 1989]
Function in Nostoc sp.: physiological function (PNPase forms a complex with RNase E. An extremely conserved nonapeptide (RRRRRRSSA) located near the very end of RNase E, serves as the PNPase recognition site in both the filamentous cyanobacterium Anabaena sp. PCC7120 and the unicellular cyanobacterium Synechocystis sp. PCC6803) [Zhang 2014]
Subunits in Nostoc sp.: trimer (alpha3, 3 * 91000, SDS-PAGE) [Waters 1989]
Molecular weight in Nostoc sp.: 91000 Da (alpha3, 3 * 91000, SDS-PAGE) [Waters 1989]; 215000-240000 Da (gel filtration) [Waters 1989]; 240000 Da (sedimentation equilibrium) [Waters 1989]
pH optimum in Nostoc sp.: 10.5 [Waters 1989]
pH range in Nostoc sp.: 9.5-11.5 (14% of maximal activity at pH 9.5, 70% of maximal activity at pH 11.5) [Waters 1989]
Temperature optimum in Nostoc sp.: 37 °C (assay at) [Waters 1989]
Purification in Nostoc sp.: DEAE-cellulose, Sephacryl S-300, Mono Q, poly(A)-Sepharose [Waters 1989]

Protein in Bacillus subtilis: studied in [Mitra 1996, Cardenas 2009, Salvo 2016]; pnp (P50849) [Yaseen 2018]
Reaction and mechanism in Bacillus subtilis: RNAn+1 + phosphate = RNAn + a nucleoside diphosphate (PNPase exhibits 3'-to-5' exonucleolytic activity) [Mitra 1996]
Substrates and products in Bacillus subtilis: pJFD4 HpaI RNA+1 + phosphate -> pJFD4 HpaI RNA + nucleoside diphosphate (derivative of SP82 phage RNA, arsenate can replace phosphate) [Mitra 1996]; in the presence of Mn2+ and low-level inorganic phosphate, PNPase degrades single-stranded DNA, the limited end-processing of DNA is regulated by ATP and is inactive in the presence of Mg2+ or high-level inorganic phosphate [Cardenas 2009]; RNAn + a nucleoside diphosphate -> RNAn+1 + phosphate [Cardenas 2009]
Metals and ions in Bacillus subtilis: Mg2+ (RNase activity of PNPase requires Mg2+) [Cardenas 2009]; Mn2+ (in the presence of Mn2+ and low-level inorganic phosphate, PNPase degrades single-stranded DNA) [Cardenas 2009]
Function in Bacillus subtilis: physiological function (Bacillus subtilis polynucleotide phosphorylase 3'-to-5' DNase activity is involved in DNA repair) [Cardenas 2009]; physiological function (mutations in PNPase residues predicted to be involved in RNase Y binding show a loss of PNPase-RNase Y interaction. For the two mRNAs investigated, disruption of the PNPase-RNase Y interaction does not appear to affect mRNA turnover) [Salvo 2016]; physiological function (compared to the wild type, the production of fengycin in mutant strains lacking PNPase activity has decreased by about 70-40%, and its antifungal activity towards the plant pathogen Botrytis cinerea is hampered) [Yaseen 2018]
Variants in Bacillus subtilis: D323A (weakening of interaction with RNase Y. Asp-323 sits near the C-terminal end of the RNase Y peptide sequence) [Salvo 2016]; E331A (loss of interaction with RNase Y. The Glu-331 side faces the helical domain of the RNase Y peptide) [Salvo 2016]; R35A (weakening of interaction with RNase Y. The Arg35 side chain faces the non-helical domain of the binding peptide) [Salvo 2016]; R546A (weakening of interaction with RNase Y. Arg546 is located farther away from the binding peptide) [Salvo 2016]
Molecular weight in Bacillus subtilis: 75000 Da (gel filtration) [Cardenas 2009]
pI in Bacillus subtilis: 4.9 (isoelectric focusing) [Cardenas 2009]
Crystal structure in Bacillus subtilis: modeling of structure based on Escherichia coli PNPase crystal structure. Residues Glu20, Arg35, Asp323, Glu331, and Arg546 are hypothesized to be involved in the RNase Y interaction [Salvo 2016]
Names used in Bacillus subtilis: PNPase [Cardenas 2009]; polynucleotide phosphorylase [Cardenas 2009]

Protein in Cucumis sativus: studied in [Khan 1985]
Substrates and products in Cucumis sativus: RNAn + a nucleoside diphosphate -> RNAn+1 + phosphate (activity in the absence of a primer, polymerization is stimulated by various polyribonucleotides or RNAs) [Khan 1985]; RNAn + UDP <=> RNAn+1 + phosphate [Khan 1985]
Inhibitors (-) in Cucumis sativus: phosphate (0.5 mM, complete inhibition) [Khan 1985]
KM in Cucumis sativus: 0.4 mM for UDP (pH 8.0, 30°C) [Khan 1985]
Specific activity in Cucumis sativus: 34.08 µmol/min/mg (incorporation of GDP) [Khan 1985]
Source tissue in Cucumis sativus: cotyledon [Khan 1985]; leaf [Khan 1985]
Subunits in Cucumis sativus: trimer (3 * 50000, denaturing PAGE) [Khan 1985]
Molecular weight in Cucumis sativus: 50000 Da (3 * 50000, denaturing PAGE) [Khan 1985]; 150000 Da (glycerol density gradient centrifugation) [Khan 1985]
pH optimum in Cucumis sativus: 8.6 [Khan 1985]
pH range in Cucumis sativus: 7.5-9.3 (approx. 60% of maximal activity at pH 7.5, approx. 70% of maximal activity at pH 9.3) [Khan 1985]
Temperature optimum in Cucumis sativus: 30 °C [Khan 1985]
Stability in Cucumis sativus: stable against several freezing and thawing cycles [Khan 1985]
Storage in Cucumis sativus: -60°C, several months, no loss of activity [Khan 1985]
Purification in Cucumis sativus: ammonium sulfate, polyethlene glycol 6000, DEAE-Sepharose, QAE-Sephadex, blue-Sepharose, glycerol gradient centrifugation [Khan 1985]

Protein in Synechococcus sp.: studied in [Nolden 1982]
Substrates and products in Synechococcus sp.: RNAn + a nucleoside diphosphate -> RNAn+1 + phosphate [Nolden 1982]
Metals and ions in Synechococcus sp.: K+ [Nolden 1982]; Mg2+ (preferentially activated by Mg2+) [Nolden 1982]
Activators (+) in Synechococcus sp.: KCl (maximal activation at 300 mM) [Nolden 1982]
Inhibitors (-) in Synechococcus sp.: Na2HPO4 (0.0032 mM, complete inhibition) [Nolden 1982]; sucrose (50%, approx. 50% inhibition of partially purified enzyme) [Nolden 1982]
Specific activity in Synechococcus sp.: 0.2 µmol/min/mg [Nolden 1982]
Subunits in Synechococcus sp.: tetramer (alpha4, 4 * 70000, SDS-PAGE) [Nolden 1982]
Molecular weight in Synechococcus sp.: 70000 Da (alpha4, 4 * 70000, SDS-PAGE) [Nolden 1982]; 275000 Da (native PAGE) [Nolden 1982]
Temperature optimum in Synechococcus sp.: 37 °C (assay at) [Nolden 1982]
pI in Synechococcus sp.: 4.2 (isoelectric focusing) [Nolden 1982]
Purification in Synechococcus sp.: ammonium sulfate, DEAE-cellulose, gel filtration, poly(A)-Sepharose [Nolden 1982]

Protein in Staphylococcus epidermidis: pnp (Q8CST1) [Raj 2018]
Substrates and products in Staphylococcus epidermidis: poly(A)(n-1) + ADP <=> poly(A)n + phosphate [Raj 2018]; poly(A)n + phosphate <=> poly(A)(n-1) + ADP [Raj 2018]
KM in Staphylococcus epidermidis: for poly(A)n (Km value 21.95 microg/ml, phosphorolysis reaction, pH 8.2, 37°C) [Raj 2018]; 0.0536 mM for ADP (polyadenylation reaction, pH 7.5, 26°C) [Raj 2018]
kcat in Staphylococcus epidermidis: 1.22 s-1 for ADP (polyadenylation reaction, pH 7.5, 26°C) [Raj 2018]; 15.88 s-1 for poly(A)n (phosphorolysis reaction, pH 8.2, 37°C) [Raj 2018]
Function in Staphylococcus epidermidis: physiological function (PNPase forms a complex with RNase J1 and RNase J2 without substantially altering either exo-ribonuclease or polyadenylation activity of the enzyme) [Raj 2018]
Post-translational modification in Staphylococcus epidermidis: phosphoprotein (structure reveals a bound phosphate in the PH2 domain of each protomer coordinated by three adjacent serine residues) [Raj 2018]
Variants in Staphylococcus epidermidis: S441A (catalytically inactive, mutation does not alter the secondary structural content or the quaternary structure) [Raj 2018]; S442A (catalytically inactive, mutation does not alter the secondary structural content or the quaternary structure) [Raj 2018]; S443A (catalytically inactive, mutation does not alter the secondary structural content or the quaternary structure) [Raj 2018]
Crystal structure in Staphylococcus epidermidis: structure reveals a bound phosphate in the PH2 domain of each protomer coordinated by three adjacent serine residues. Phosphate coordination by these serine residues is essential to maintain the catalytic center in an active conformation [Raj 2018]

Protein in Campylobacter jejuni: strains F38011 and 81-176 [Haddad 2009]; strains 81-176 and F38011 [Haddad 2012]
Natural substrates and products in Campylobacter jejuni: RNAn + a nucleoside diphosphate -> RNAn+1 + phosphate [Haddad 2009]
Function in Campylobacter jejuni: physiological function (PNPase plays a role of in low-temperature survival of Campylobacter jejuni) [Haddad 2009]; malfunction (the inactivation of the pnp gene reduces significantly the ability of Campylobacter jejuni to adhere and to invade Ht-29 cells, the mutant strain exhibits a decrease in swimming ability and chick colonization, 81-176 phenotype, overview. The pnp mutation do not induce profound proteomic changes suggesting that other ribonucleases in the organism might ensure this biological function in the absence of PNPase) [Haddad 2012]; physiological function (the role of PNPase is pleiotropic) [Haddad 2012]
Localisation in Campylobacter jejuni: cytoplasm [Haddad 2012]
Variants in Campylobacter jejuni: construction of a pnp inactivation mutant, comparative proteomic analysis and 81-176 phenotype, overview. Levels of peb3 and katA mRNA are significantly decreased in the pnp mutant strain compared to the parental strain, while gene expression of luxS and hsp90 remains unaffected by the pnp mutation, but not protein expression, overview. Poly(A) degradation by lysates of the pnp mutant strain is almost totally non-responsive to phosphate addition [Haddad 2012]
pH optimum in Campylobacter jejuni: 7 (assay at) [Haddad 2012]
Temperature optimum in Campylobacter jejuni: 37 °C (assay at) [Haddad 2012]
Names used in Campylobacter jejuni: PNPase [Haddad 2009, Haddad 2012]; polynucleotide phosphorylase [Haddad 2009, Haddad 2012]

Protein in Caulobacter vibrioides: gene pnp [Hardwick 2012]
Function in Caulobacter vibrioides: evolution (two domains, both resembling closely the phosphorolytic exoribonuclease RNase PH, EC 27.7.56, almost certainly have originated from duplication and fusion of an ancestral gene. While the C-terminal RNase PH-like domain catalyses phosphorolytic attack of RNA, the N-terminal domain has lost this capacity. Instead, it contributes to the ring-like quaternary structure of the trimeric PNPase assembly) [Hardwick 2012]; the enzyme has a ring-like, trimeric architecture that creates a central channel where phosphorolytic active sites reside, with asymmetry within the catalytic core of the enzyme. One face of the ring is decorated with RNA-binding K-homology (KH) and S1 domains. In the RNA-free form, the S1 domains adopt a splayed conformation that may facilitate capture of RNA substrates. In the RNA-bound structure, the three KH domains collectively close upon the RNA and direct the 3' end towards a constricted aperture at the entrance of the central channel. Structural non-equivalence, induced upon RNA binding, helps to channel substrate to the active sites through mechanical ratcheting. Access to the PNPase active sites is through the central channel, which can accommodate single-stranded RNA with some structural adjustment of a constricted aperture at the channel entrance, residues and motifs involved in RNA directionality, recognition, and quarternary changes in the core, structure-function-relationship, detailed overview [Hardwick 2012]; physiological function (polynucleotide phosphorylase is an exoribonuclease that cleaves single-stranded RNA substrates with 3' -5' directionality and processive behaviour) [Hardwick 2012]
Subunits in Caulobacter vibrioides: trimer (the enzyme has a ring-like, trimeric architecture that creates a central channel where phosphorolytic active sites reside. One face of the ring is decorated with RNA-binding K-homology (KH) and S1 domains, domain organization with modular organization of conserved structural domains, overview) [Hardwick 2012]
pH optimum in Caulobacter vibrioides: 7.5 (assay at) [Hardwick 2012]
Temperature optimum in Caulobacter vibrioides: 37 °C (assay at) [Hardwick 2012]
Crystal structure in Caulobacter vibrioides: purified recombinant RNA-free and RNA-bound PNPase, as protein-peptide and protein-RNA complexes, mixing of PNPase recognition peptide from RNase E, KPRRGWWRR, with apo-PNPase in a 2:1 ratio, sitting drop vapour diffusion method, mixing of equal volumes of protein solution and cyrstallization solution, containing w/v PEG 3350, 0.1 M Bis-Tris, pH 5.5, 0.1 M ammonium acetate for RNA-bound crystals, and with the apo-enzyme containing w/v PEG3000, 0.1 M trisodium citrate, pH 5.5, for hexagonal crystals and w/v PEG 3350, 0.15 M DL-malic acid for rhombohedral crystals, 18°C, 1 week, X-ray diffraction structure determination aand analysis at 2.6-3.3 A resolution, molecular replacement [Hardwick 2012]
Cloning in Caulobacter vibrioides: gene pnp, cloned in a plasmid with rne gene, encoding endoribonuclease RNase E, fragments, expression of N-terminally GST- or His6-tagged enzyme fragments in Escherichia coli [Hardwick 2012]
Purification in Caulobacter vibrioides: recombinant N-terminally GST-tagged enzyme fragments from Escherichia coli by glutathione affinity chromatography, of His6-tagged enzyme fragments by nickel affinity chromatography, followed by gel filtration in both procedures [Hardwick 2012]
Names used in Caulobacter vibrioides: PNPase [Hardwick 2012]; polynucleotide phosphorylase [Hardwick 2012]

References:
[Littauer 1982] Littauer, U.Z.; Soreq, H. Polynucleotide phosphorylase (1982), The Enzymes, 3rd. Ed. (Boyer, P. D. , ed. ), 15B, 517-553.
[Godefroy-Colburn 1972] Godefroy-Colburn, T.; Grunenberg-Manago, M. Polynucleotide phosphorylase (1972), The Enzymes, 3rd. Ed. (Boyer, P. D. , ed. ), 7, 533-574.
[Nolden 1982] Nolden, W.T.; Richter, G. polynucleotide phosphorylase from a cyanobacterium (Synechococcus sp.): subunit composition and properties (1982), Z. Naturforsch. C, 37c, 600-608.
[Harry 1985] Harry, K.; Sharma, N.; Fitt, P.S. Preparation and properties of highly-purified Vibrio costicola polynucleotide phosphorylase (1985), Biochim. Biophys. Acta, 828, 29-38.
[Khan 1985] Khan, Z.A.; Fraenkel-Conrat, H. Purification and characterization of polynucleotide phosphorylase from cucumber (1985), Proc. Natl. Acad. Sci. USA, 82, 1311-1315.
[Waters 1989] Waters, M.F.; McLennan, A.G.; Carr, N.G. Purification and activity gel analysis of polynucleotide phosphorylase from the cyanobacterium Nostoc sp. MAC (1989), J. Gen. Microbiol., 135, 2045-2054.
[Erickson 1977] Erickson, R.J.; Grosch, J.C. Isolation and characterization of a polynucleotide phosphorylase from Bacillus amyloliquefaciens (1977), J. Bacteriol., 130, 869-876.
[Mitra 1996] Mitra, S.; Hue, K.; Bechhofer, D.H. In vitro processing activity of Bacillus subtilis polynucleotide phosphorylase (1996), Mol. Microbiol., 19, 329-342.
[Baginsky 2001] Baginsky, S.; Shteiman-Kotler, A.; Liveanu, V.; Yehudai-Resheff, S.; Bellaoui, M.; Settlage, R.E.; Shabanowitz, J.; Hunt, D.F.; Schuster, G.; Gruissem, W. Chloroplast PNPase exists as a homo-multimer enzyme complex that is distinct from the Escherichia coli degradosome (2001), RNA, 7, 1464-1475.
[Yehudai-Resheff 2001] Yehudai-Resheff, S.; Hirsh, M.; Schuster, G. Polynucleotide phosphorylase functions as both an exonuclease and a poly(A) polymerase in spinach chloroplasts (2001), Mol. Cell. Biol., 21, 5408-5416.
[Yehudai-Resheff 2003] Yehudai-Resheff, S.; Portnoy, V.; Yogev, S.; Adir, N.; Schuster, G. Domain analysis of the chloroplast polynucleotide phosphorylase reveals discrete functions in RNA degradation, polyadenylation, and sequence homology with exosome proteins (2003), Plant Cell, 15, 2003-2019.
[Haddad 2009] Haddad, N.; Burns, C.M.; Bolla, J.M.; Prevost, H.; Federighi, M.; Drider, D.; Cappelier, J.M. Long-term survival of Campylobacter jejuni at low temperatures is dependent on polynucleotide phosphorylase activity (2009), Appl. Environ. Microbiol., 75, 7310-7318.
[Cardenas 2009] Cardenas, P.P.; Carrasco, B.; Sanchez, H.; Deikus, G.; Bechhofer, D.H.; Alonso, J.C. Bacillus subtilis polynucleotide phosphorylase 3’-to-5’ DNase activity is involved in DNA repair (2009), Nucleic Acids Res., 37, 4157-4169.
[Haddad 2012] Haddad, N.; Tresse, O.; Rivoal, K.; Chevret, D.; Nonglaton, Q.; Burns, C.M.; Prevost, H.; Cappelier, J.M. Polynucleotide phosphorylase has an impact on cell biology of Campylobacter jejuni (2012), Front. Cell. Infect. Microbiol., 2, 30.
[Hardwick 2012] Hardwick, S.W.; Gubbey, T.; Hug, I.; Jenal, U.; Luisi, B.F. Crystal structure of Caulobacter crescentus polynucleotide phosphorylase reveals a mechanism of RNA substrate channelling and RNA degradosome assembly (2012), Open biology, 2, 120028.
[Zhang 2014] Zhang, J.Y.; Deng, X.M.; Li, F.P.; Wang, L.; Huang, Q.Y.; Zhang, C.C.; Chen, W.L. RNase E forms a complex with polynucleotide phosphorylase in cyanobacteria via a cyanobacterial-specific nonapeptide in the noncatalytic region (2014), RNA, 20, 568-579.
[Salvo 2016] Salvo, E.; Alabi, S.; Liu, B.; Schlessinger, A.; Bechhofer, D.H. Interaction of Bacillus subtilis polynucleotide phosphorylase and RNase Y: structural mapping and effect on mRNA turnover (2016), J. Biol. Chem., 291, 6655-6663.
[Yaseen 2018] Yaseen, Y.; Diop, A.; Gancel, F.; Bechet, M.; Jacques, P.; Drider, D. Polynucleotide phosphorylase is involved in the control of lipopeptide fengycin production in Bacillus subtilis (2018), Arch. Microbiol., 200, 783-791 .
[Raj 2018] Raj, R.; Mitra, S.; Gopal, B. Characterization of Staphylococcus epidermidis polynucleotide phosphorylase and its interactions with ribonucleases RNase J1 and RNase J2 (2018), Biochem. Biophys. Res. Commun., 495, 2078-2084 .